EC 3.4.19.1: acylaminoacyl-peptidase (BRENDA) (part 4 of 4)
Reaction: cleavage of an N-acetyl or N-formyl amino acid from the N-terminus of a polypeptide

Nakai, A.; Yamauchi, Y.; Sumi, S.; Tanaka, K. Role of acylamino acid-releasing enzyme/oxidized protein hydrolase in sustaining homeostasis of the cytoplasmic antioxidative system (2012), Planta, 236, 427-436.
Organisms: Arabidopsis thaliana
Function: malfunction (overexpression of AARE/OPH exhibits no apparent effect on the level of oxidized proteins because wild types have inherently high AARE/OPH activity); malfunction (the AtAARE-suppressed plants using RNAi became susceptible to oxidative stress corresponding to enhanced accumulation of oxidized proteins); physiological function (AtAARE contributes to eliminate oxidized proteins to sustain the antioxidant system in the cytoplasm)
Localisation: cytoplasm; nucleus
Names used: AARE/OPH; acylamino acid-releasing enzyme/oxidized protein hydrolase

Papaleo, E.; Renzetti, G.; Tiberti, M. Mechanisms of intramolecular communication in a hyperthermophilic acylaminoacyl peptidase: a molecular dynamics investigation (2012), PLoS ONE, 7, e35686.
Organisms: Sporosarcina psychrophila
Variants: E10A (a 20-min pre-incubation at 50°C leads to a residual of 65% (wild-type: 70%)); K6A (a 20-min pre-incubation at 50°C leads to a residual of 70% similar to wild-type); K6A/E10A (a 20-min pre-incubation at 50°C leads to a residual of 45% (wild-type: 70%)); N3A (a 20-min pre-incubation at 50°C leads to a residual of 70% similar to wild-type); R14A (a 20-min pre-incubation at 50°C leads to a residual of 70% similar to wild-type)
Subunits: homodimer (mass spectrometry, 2 * 65000 Da)
Molecular weight: 65000 Da (mass spectrometry, 2 * 65000 Da); 130000 Da (mass spectroscopy)
Names used: SpAAP

Ishikawa, K.; Ishida, H.; Koyama, Y.; Kawarabayasi, Y.; Kawahara, J.; Matsui, E.; Matsui, I. Acylamino acid-releasing enzyme from the thermophilic archaeon Pyrococcus horikoshii (1998), J. Biol. Chem., 273, 17726-17731 .
Organisms: Pyrococcus horikoshii
Substrates and products: acetyl-Ala-4-nitroanilide + H2O -> acetyl-Ala + 4-nitroaniline (the enzyme releases acetyl-Leu better than acetyl-Ala from acetyl-amino acid-4-nitroanilides); acetyl-Ala-Ala + H2O -> acetyl-Ala + Ala; acetyl-Ala-Ala-Ala-Ala + H2O -> acetyl-Ala + Ala-Ala-Ala; acetyl-Ala-Ala-Ala-Ala-Ala-Ala + H2O -> acetyl-Ala + Ala-Ala-Ala-Ala-Ala; acetyl-Leu-4-nitroanilide + H2O -> acetyl-Leu + 4-nitroaniline (the enzyme releases acetyl-Leu better than acetyl-Ala from acetyl-amino acid-4-nitroanilides); acetyl-Met-Ala + H2O -> acetyl-Met + Ala; acetyl-Met-Ala-Ala-Ala-Ala-Ala + H2O -> acetyl-Met + Ala-Ala-Ala-Ala-Ala; acetyl-Tyr-4-nitroanilide + H2O -> acetyl-Tyr + 4-nitroaniline; formyl-Ala-Ala-Ala + H2O -> formyl-Ala + Ala-Ala; formyl-Ala-Ala-Ala-Ala-Ala-Ala + H2O -> formyl-Ala + Ala-Ala-Ala-Ala-Ala; formyl-Met-Ala + H2O -> formyl-Met + Ala; formyl-Met-Ala-Ala-Ala-Ala-Ala + H2O -> formyl-Met + Ala-Ala-Ala-Ala-Ala; formyl-Met-Ala-Ser + H2O -> formyl-Met + Ala-Ser; formyl-Met-Leu-Gly + H2O -> formyl-Met + Leu-Gly; high hydrolytic activity for acylpeptides, no hydrolytic activity for Leu-4-nitroanilide and Ala-4-nitroanilide
KM: 7.6 mM for Acetyl-Ala-Ala (pH 5.4, 85°C); 8.6 mM for Acetyl-Ala-Ala (pH 5.4, 85°C, heat-activated enzyme); 11 mM for acetyl-Leu-4-nitroanilide (pH 5.4, 85°C); 12.9 mM for acetyl-Leu-4-nitroanilide (pH 5.4, 85°C, heat-activated enzyme); 13 mM for Acetyl-Ala-Ala-Ala-Ala (pH 5.4, 85°C); 15.2 mM for Acetyl-Ala-Ala-Ala-Ala (pH 5.4, 85°C, heat-activated enzyme); 18.4 mM for acetyl-Ala-4-nitroanilide (pH 5.4, 85°C); 20.2 mM for acetyl-Ala-4-nitroanilide (pH 5.4, 85°C, heat-activated enzyme)
kcat: 17.3 s-1 for acetyl-Ala-4-nitroanilide (pH 5.4, 85°C); 144 s-1 for acetyl-Ala-4-nitroanilide (pH 5.4, 85°C, heat-activated enzyme); 281 s-1 for Acetyl-Ala-Ala-Ala-Ala (pH 5.4, 85°C); 330 s-1 for acetyl-Leu-4-nitroanilide (pH 5.4, 85°C); 790 s-1 for Acetyl-Ala-Ala (pH 5.4, 85°C); 2090 s-1 for Acetyl-Ala-Ala-Ala-Ala (pH 5.4, 85°C, heat-activated enzyme); 3200 s-1 for acetyl-Leu-4-nitroanilide (pH 5.4, 85°C, heat-activated enzyme); 9900 s-1 for Acetyl-Ala-Ala (pH 5.4, 85°C, heat-activated enzyme)
Specific activity: the specific activity of the enzyme increases 714fold with heat treatment, suggesting the modification of the structure of the enzyme for optimal hydrolytic activity by heating; 1.9 µmol/min/mg (substrate: acetyl-Tyr-4-nitroanilide, pH 5.4, 85°C); 6.9 µmol/min/mg (substrate: acetyl-Ala-4-nitroanilide, pH 5.4, 85°C); 9.5 µmol/min/mg (substrate: formyl-Met-Ala-Ala-Ala-Ala-Ala, pH 5.4, 85°C); 10.2 µmol/min/mg (substrate: formyl-Ala-Ala-Ala-Ala-Ala-Ala, pH 5.4, 85°C); 11.7 µmol/min/mg (substrate: acetyl-Met-Ala-Ala-Ala-Ala-Ala, pH 5.4, 85°C); 13.6 µmol/min/mg (substrate: acetyl-Ala-Ala-Ala-Ala-Ala-Ala, pH 5.4, 85°C); 15 µmol/min/mg (substrate: acetyl-Tyr-4-nitroanilide, pH 5.4, 85°C, heat-activated enzyme); 51 µmol/min/mg (substrate: acetyl-Ala-4-nitroanilide, pH 5.4, 85°C, heat-activated enzyme); 66.8 µmol/min/mg (substrate: formyl-Met-Ala-Ala-Ala-Ala-Ala, pH 5.4, 85°C, heat-activated enzyme); 77 µmol/min/mg (substrate: acetyl-Met-Ala-Ala-Ala-Ala-Ala, pH 5.4, 85°C, heat-activated enzyme); 77.3 µmol/min/mg (substrate: formyl-Ala-Ala-Ala-Ala-Ala-Ala, pH 5.4, 85°C, heat-activated enzyme); 97.2 µmol/min/mg (substrate: formyl-Met-Ala, pH 5.4, 85°C); 105 µmol/min/mg (substrate: acetyl-Leu-4-nitroanilide, pH 5.4, 85°C); 118 µmol/min/mg (substrate: acetyl-Ala-Ala-Ala-Ala-Ala-Ala, pH 5.4, 85°C, heat-activated enzyme); 206 µmol/min/mg (substrate: acetyl-Ala-Ala-Ala-Ala, pH 5.4, 85°C); 344 µmol/min/mg (substrate: acetyl-Met-Ala, pH 5.4, 85°C); 402 µmol/min/mg (substrate: formyl-Ala-Ala-Ala, pH 5.4, 85°C); 478 µmol/min/mg (substrate: acetyl-Ala-Ala, pH 5.4, 85°C); 694 µmol/min/mg (substrate: formyl-Met-Leu-Gly, pH 5.4, 85°C); 750 µmol/min/mg (substrate: acetyl-Leu-4-nitroanilide, pH 5.4, 85°C, heat-activated enzyme); 1388 µmol/min/mg (substrate: formyl-Met-Ala-Ser, pH 5.4, 85°C); 1513 µmol/min/mg (substrate: formyl-Met-Ala, pH 5.4, 85°C, heat-activated enzyme); 1830 µmol/min/mg (substrate: acetyl-Ala-Ala-Ala-Ala, pH 5.4, 85°C, heat-activated enzyme); 5120 µmol/min/mg (substrate: acetyl-Met-Ala, pH 5.4, 85°C, heat-activated enzyme); 5363 µmol/min/mg (substrate: formyl-Ala-Ala-Ala, pH 5.4, 85°C, heat-activated enzyme); 7060 µmol/min/mg (substrate: acetyl-Ala-Ala, pH 5.4, 85°C, heat-activated enzyme); 7064 µmol/min/mg (substrate: formyl-Met-Leu-Gly, pH 5.4, 85°C, heat-activated enzyme); 17026 µmol/min/mg (substrate: formyl-Met-Ala-Ser, pH 5.4, 85°C, heat-activated enzyme)
Function: metabolism (the existence of the acylamino acid-releasing enzyme in archaea suggests that the mechanisms of protein degradation or initiation of protein synthesis or both in archaea may be similar to those in eukaryotes)
Subunits: x * 70000, SDS-PAGE
Molecular weight: 70000 Da (gel filtration)
pH optimum: 4.8-5.5 (at 85°C); 5.4 (assay at)
Temperature optimum: the specific activity of the enzyme increases 714fold with heat treatment, suggesting the modification of the structure of the enzyme for optimal hydrolytic activity by heating; 85 °C (assay at); 90 °C
Thermal stability: 90 °C (stable for 24 h)
Cloning: overexpressed in Escherichia coli BL21(DE3)
Application: analysis (the enzyme is expected to be useful for the removal of Nalpha-acylated residues in short peptide sequence analysis at high temperatures)
Names used: AARE; acylamino acid-releasing enzyme

Menyhard, D.K.; Orgovan, Z.; Szeltner, Z.; Szamosi, I.; Harmat, V. Catalytically distinct states captured in a crystal lattice the substrate-bound and scavenger states of acylaminoacyl peptidase and their implications for functionality (2015), Acta Crystallogr. Sect. D, 71, 461-472 .
Organisms: Aeropyrum pernix, Aeropyrum pernix ATCC 700893, Aeropyrum pernix DSM 11879, Aeropyrum pernix JCM 9820, Aeropyrum pernix NBRC 100138
Protein: APE_1547.1 (Q9YBQ2) [Aeropyrum pernix, Aeropyrum pernix ATCC 700893, Aeropyrum pernix DSM 11879, Aeropyrum pernix JCM 9820, Aeropyrum pernix NBRC 100138]
Substrates and products: acylaminoacyl peptidase (AAP) is an oligopeptidase that only cleaves short peptides or protein segments [Aeropyrum pernix, Aeropyrum pernix ATCC 700893, Aeropyrum pernix DSM 11879, Aeropyrum pernix JCM 9820, Aeropyrum pernix NBRC 100138]
Inhibitors (-): benzyloxycarbonyl-Gly-Gly-Phe-chloromethyl ketone (CMK, chloromethyl ketone inhibitor, enzyme binding structure analysis, molecular dynamics studies, overview) [Aeropyrum pernix]
Function: evolution (acylaminoacyl peptidase is a member of the prolyl oligopeptidase protein family) [Aeropyrum pernix]; the closed form of the enzyme is catalytically active, while opening deactivates the catalytic triad. Molecular-dynamics simulations are used to investigate the structure of the complexes formed with longer peptide substrates showing that their binding within the large crevice of the closed form of ApAAP leaves the enzyme structure unperturbed. Their accessing the binding site seems more probable when assisted by opening of the enzyme. Thus, the open form of ApAAP corresponds to a scavenger of possible substrates, the actual cleavage of which only takes place if the enzyme is able to re-close. Structure analysis, detailed overview [Aeropyrum pernix]
Crystal structure: purified enzyme in complex with chloromethyl ketone inhibitor, hanging drop vapour diffusion method, for the complex crystal form: mixing of 0.003 ml of protein solution containing 0.221 mM ApAAP protein, and 0.56 mM inhibitor CMK in 20 mM Tris pH 7.5 buffer, with 0.003 ml of reservoir solution containing 78 mM sodium acetate, pH 4.5, 2.4% w/v PEG 4000, 6.7 mM dithiothreitol, and 0.44 mM EDTA, for apoenzyme crystal form: mixing of 0.003 ml of protein solution containing 0.158 mM ApAAP protein in 20 mM Tris pH 7.5 buffer, with 0.003 ml of reservoir solution containing 78 mM sodium acetate, pH 5.0, 2.2% w/v PEG 4000, 5.2 mM dithiothreitol, and 0.34 mM EDTA, 20°C, X-ray diffraction structure determination and analysis at 1.90A and 2.55A resolution, modeling [Aeropyrum pernix]
Names used: AAP [Aeropyrum pernix]; acylaminoacyl peptidase [Aeropyrum pernix]; acylpeptide hydrolase [Aeropyrum pernix]; ApAAP [Aeropyrum pernix]; APEH [Aeropyrum pernix]

Li, R.; Perez, B.; Jian, H.; Jensen, M.M.; Gao, R.; Dong, M.; Glasius, M.; Guo, Z. Characterization and mechanism insight of accelerated catalytic promiscuity of Sulfolobus tokodaii (ST0779) peptidase for aldol addition reaction (2015), Appl. Microbiol. Biotechnol., 99, 9625-9634 .
Organisms: Sulfurisphaera tokodaii, Sulfurisphaera tokodaii 7T, Sulfurisphaera tokodaii JCM 10545
Protein: ST0779 (Q973W9) (i.e. Sulphurisphaera tokodaii) [Sulfurisphaera tokodaii, Sulfurisphaera tokodaii 7T, Sulfurisphaera tokodaii JCM 10545]
Substrates and products: the enzyme catalyzes the NH2-terminal hydrolysis of Nalpha-acylpeptides to release Nalpha-acylated amino acids, but it also exhibits esterase activity and catalyzes the aldol reaction between acetone and 4-nitrobenzaldehyde. Comparison of kinetic parameters of ST0779- and porcine pancreatic lipase (PPL)-mediated aldol reaction between acetone and 4-nitrobenzaldehyde, catalytic reaction mechanism, overview [Sulfurisphaera tokodaii, Sulfurisphaera tokodaii JCM 10545, Sulfurisphaera tokodaii 7T]
Function: evolution (the enzyme belongs to a serine peptidase family) [Sulfurisphaera tokodaii]
Thermal stability: 70 °C (purified recombinant enzyme, 55 h, 70% acylpeptide releasing activity remaining) [Sulfurisphaera tokodaii]
Names used: AARE [Sulfurisphaera tokodaii]; acyl-peptide releasing enzyme [Sulfurisphaera tokodaii]; ST0779 [Sulfurisphaera tokodaii]

Liu, D.; Deng, L.; Wang, D.; Li, W.; Gao, R. "Bridge regions" regulate catalysis and protein stability of acylpeptide hydrolase (2019), Biochem. Eng. J., 145, 42-52 .
Organisms: Aeropyrum pernix, Aeropyrum pernix ATCC 700893, Aeropyrum pernix DSM 11879, Aeropyrum pernix JCM 9820, Aeropyrum pernix NBRC 100138, Sulfurisphaera tokodaii, Sulfurisphaera tokodaii 7, Sulfurisphaera tokodaii DSM 16993, Sulfurisphaera tokodaii JCM 10545, Sulfurisphaera tokodaii NBRC 100140
Protein: APE_1547.1 (Q9YBQ2) [Aeropyrum pernix, Aeropyrum pernix ATCC 700893, Aeropyrum pernix DSM 11879, Aeropyrum pernix JCM 9820, Aeropyrum pernix NBRC 100138]; ST0779 (Q973W9) (i.e. Sulfolobus tokodaii) [Sulfurisphaera tokodaii, Sulfurisphaera tokodaii 7, Sulfurisphaera tokodaii DSM 16993, Sulfurisphaera tokodaii JCM 10545, Sulfurisphaera tokodaii NBRC 100140]
Substrates and products: Ac-Ala-Ala + H2O -> Ac-Ala + Ala [Aeropyrum pernix, Sulfurisphaera tokodaii, Aeropyrum pernix ATCC 700893, Aeropyrum pernix DSM 11879, Aeropyrum pernix JCM 9820, Sulfurisphaera tokodaii 7, Sulfurisphaera tokodaii DSM 16993, Sulfurisphaera tokodaii JCM 10545, Aeropyrum pernix NBRC 100138, Sulfurisphaera tokodaii NBRC 100140]; Ac-Ala-Ala-Ala + H2O -> Ac-Ala + Ala-Ala [Aeropyrum pernix, Aeropyrum pernix ATCC 700893, Aeropyrum pernix DSM 11879, Aeropyrum pernix JCM 9820, Aeropyrum pernix NBRC 100138]; Ac-Ala-Ala-Ala + H2O -> Ac-Ala + Ala-Ala (high activity) [Sulfurisphaera tokodaii, Sulfurisphaera tokodaii 7, Sulfurisphaera tokodaii DSM 16993, Sulfurisphaera tokodaii JCM 10545, Sulfurisphaera tokodaii NBRC 100140]; Ac-Ala-Ala-Ala-Ala + H2O -> Ac-Ala + Ala-Ala-Ala [Aeropyrum pernix, Sulfurisphaera tokodaii, Aeropyrum pernix ATCC 700893, Aeropyrum pernix DSM 11879, Aeropyrum pernix JCM 9820, Sulfurisphaera tokodaii 7, Sulfurisphaera tokodaii DSM 16993, Sulfurisphaera tokodaii JCM 10545, Aeropyrum pernix NBRC 100138, Sulfurisphaera tokodaii NBRC 100140]; the acylpeptide hydrolase and esterase activity of wild-type and the mutants is tested with acetyl-amino acid-4-nitroanilides (Ac-Ala2, Ac-Ala3, Ac-Ala4) as the APH substrate and 4-nitrophenyl fatty acid esters (pNPC2, pNPC3, pNPC4, pNPC8, pNPC12, pNPC16) as esterase substrate. Substrate specificity of wild-type and mutant enzymes, overview [Aeropyrum pernix, Aeropyrum pernix ATCC 700893, Aeropyrum pernix DSM 11879, Aeropyrum pernix JCM 9820, Aeropyrum pernix NBRC 100138]; the acylpeptide hydrolase and esterase activity of wild-type and the mutants is tested with acetyl-amino acid-4-nitroanilides (Ac-Ala2, Ac-Ala3, Ac-Ala4) as the APH substrate and 4-nitrophenyl fatty acid esters (pNPC2, pNPC3, pNPC4, pNPC8, pNPC12, pNPC16) as esterase substrate. Substrate specificity of wild-type and mutant enzymes, overview. Promiscuous activity of the ST0779 mutant in aldol addition [Sulfurisphaera tokodaii, Sulfurisphaera tokodaii 7, Sulfurisphaera tokodaii DSM 16993, Sulfurisphaera tokodaii JCM 10545, Sulfurisphaera tokodaii NBRC 100140]
Function: enzyme structure modeling and comparison with the enzyme structure from Aeropyrum pernix, overview. Both enzymes share a high structural homology [Sulfurisphaera tokodaii]; enzyme structure modeling and comparison with the enzyme structure from Sulfurisphaera tokodaii, overview. Both enzymes share a high structural homology [Aeropyrum pernix]
Variants: construction of mutant APE-DELTAEG by deletion of two residues E316 and G317, and of mutant APE-2G by inserted two Gly residues between residues L315 and E316 deleted residues F395 and V396. The catalytic activity of the APE-DELTAEG mutant toward 4-nitrophenyl butyrate (pNPC4) is 2.8fold more active compared to wild-type, whose preferred substrate is 4-nitrophenyl caprylate (pNPC8) [Aeropyrum pernix]; construction of N-terminus deletion mutants DELTAN21 and DELTAN21-4 A, which can be obviously discriminated from the wild-type in terms of activity in various pH values. Mutant ST-4 A exhibits higher activity toward substrate Ac-Ala-Ala-Ala at 70°C compared with the wild-type enzyme. ST-4 A enzymatic activity is 2fold more active than wild-type at 95°C and ST-6 A enzymatic activity is 1.7fold more active than wild-type at 95°C. Construction of mutants ST-DELTAGL by deletion of residues G332 and L333, of mutant ST-2 A by insertion of four Ala residues between residues G331 and G332, of mutant ST-6 A by removal of N-terminal 21 residues and linker insertion with four Ala residues between residues G331 and G332, and of mutant DELTAN21, overview [Sulfurisphaera tokodaii]
Subunits: APH family is composed of a beta-propeller domain in N-terminus and a catalytic domain in C-terminus. These domains are structurally connected by bridge regions. One is the N-terminus region that stretches into the C-terminal catalytic domain. The other is the linker that directly connects the beta-propeller domain to the catalytic domain. N-terminus region forms a unique alpha-helix 1 (alpha1), which deviates from the beta-propeller domain. Nevertheless, it connects with the surface of the catalytic domain. The structure of alpha1 is conserved and affects conformational flexibility [Aeropyrum pernix, Sulfurisphaera tokodaii]
pH optimum: 8 (recombinant wild-type and mutant enzymes) [Sulfurisphaera tokodaii]
pH range: 5-10 (inactivation of wild-type enzyme at pH 10.0) [Sulfurisphaera tokodaii]; 5-9.5 (inactivation of enzyme mutants at pH 9.0-9.5) [Sulfurisphaera tokodaii]
Temperature optimum: 70 °C (recombinant wild-type enzyme) [Sulfurisphaera tokodaii]; 95 °C (recombinant mutant enzymes) [Sulfurisphaera tokodaii]
Temperature range: the enzyme is thermophilic [Aeropyrum pernix, Sulfurisphaera tokodaii]
Cloning: gene APE_1547.1, sequence comparisons, recombinant expression of His-tagged enzyme in Escherichia coli strain BL21(DE3) [Aeropyrum pernix]; gene ST0779, sequence comparisons, recombinant expression of wild-type and mutant His-tagged enzymes in Escherichia coli strain BL21(DE3) [Sulfurisphaera tokodaii]
Purification: recombinant His-tagged enzyme from Escherichia coli strain BL21(DE3) by nickel affinity chromatography [Aeropyrum pernix]; recombinant wild-type and mutant His-tagged enzymes from Escherichia coli strain BL21(DE3) by nickel affinity chromatography [Sulfurisphaera tokodaii]
Names used: acylpeptide hydrolase [Aeropyrum pernix, Sulfurisphaera tokodaii]; APE_1547.1 [Aeropyrum pernix]; APH [Aeropyrum pernix, Sulfurisphaera tokodaii]; ST0779 [Sulfurisphaera tokodaii]

Yu, X.; Wang, Q.; Zhou, Y.; Gao, R.; Wang, Y. Cloning and application of a new acylaminoacyl peptidase from Bacillus subtilis 168 for aldol reaction (2015), Chem. J. Chin. Univ., 36, 2454-2460 .
Organisms: Bacillus subtilis, Bacillus subtilis 168
Protein: A8CWI2 [Bacillus subtilis, Bacillus subtilis 168]
Substrates and products: the acylaminoacyl peptidase from Bacillus subtilis strain 168 catalyzes the removal of an acylated amino acid from Nalpha-acylpeptides, but it also catalyzes the aldol reaction with high enantioselectivity providing optically active secondary alcohols with satisfying enantioselectivity of 84.6% enantiomeric excess [Bacillus subtilis, Bacillus subtilis 168]
pH optimum: 8 (recombinant enzyme) [Bacillus subtilis]
Temperature optimum: 50 °C (recombinant enzyme) [Bacillus subtilis]
pH stability: 4-10 (purified recombinant enzyme, stable at) [Bacillus subtilis]
Thermal stability: 40 °C (half-life of the purified recombinant enzyme is 29 h) [Bacillus subtilis]
Cloning: gene yuxL, recombinant expression of His-tagged enzyme in Escherichia coli strain BL21(DE3)Codon plus [Bacillus subtilis]
Purification: recombinant His-tagged enzyme from Escherichia coli strain BL21(DE3) Codon plus by ammonium sulfate fractionation and nickel affinity chromatography [Bacillus subtilis]
Names used: acylaminoacyl peptidase [Bacillus subtilis]; yuxL [Bacillus subtilis]

Zeng, Z.; Rulten, S.; Breslin, C.; Zlatanou, A.; Coulthard, V.; Caldecott, K. Acylpeptide hydrolase is a component of the cellular response to DNA damage (2017), DNA Repair, 58, 52-61 .
Organisms: Homo sapiens
Protein: APEH (P13798)
Natural substrates and products: APEH interacts with the amino-terminal domain of XRCC1
Substrates and products: acylpeptide hydrolase (APEH) deacetylates N-alpha-acetylated peptides and selectively degrades oxidised protein
Function: physiological function (enzyme APEH is a component of the cellular response to DNA damage. APEH is primarily localised in the cytoplasm, but a subfraction of the enzyme is sequestered at sites of nuclear damage following UVA irradiation or following oxidative stress. Localization of APEH at sites of nuclear damage is mediated by direct interaction with XRCC1, a scaffold protein that accelerates the repair of DNA single-strand breaks. APEH interacts with the amino-terminal domain of XRCC1, and APEH facilitates both single-strand break repair and cell survival following exposure to H2O2 in human cells)
Localisation: cytoplasm; APEH is primarily localised in the cytoplasm, but a subfraction of the enzyme is sequestered at sites of nuclear damage following UVA irradiation or following oxidative stress; nucleus
Names used: acylpeptide hydrolase; APEH

Brocca, S.; Ferrari, C.; Barbiroli, A.; Pesce, A.; Lotti, M.; Nardini, M. A bacterial acyl aminoacyl peptidase couples flexibility and stability as a result of cold adaptation (2016), FEBS J., 283, 4310-4324 .
Organisms: Sporosarcina psychrophila
Protein: aph (E1VFE0)
Function: the three-dimensional structure of the psychrophilic acyl aminoacyl peptidase from Sporosarcina psychrophila (SpAAP) highlights adaptive molecular changes resulting in a fine-tuned trade-off between flexibility and stability. A feature of SpAAP cold adaptation is the enlargement of the tunnel connecting the exterior of the protein with the active site. Such a wide channel might compensate for the reduced molecular motions occurring in the cold and allow easy and direct access of substrates to the catalytic site, rendering transient movements between domains unnecessary. Thus, cold-adapted SpAAP has developed a molecular strategy unique within this group of proteins: it is able to enhance the flexibility of each functional unit while still preserving sufficient stability. The Ser-Asp-His catalytic triad in SpAAP (Ser458, Asp540 and His572) matches that of the canonical alpha/beta hydrolase fold
Variants: enzyme mutants lacking the arm in the quarternary structure are monomeric, inactive and highly prone to aggregation
Subunits: homodimer (release of subunits from the quaternary structure is hindered by an arm exchange mechanism, in which a tiny structural element at the N-terminus of one subunit inserts into the other subunit. Mutants lacking the arm are monomeric, inactive and highly prone to aggregation); tertiary and quarternary structure analysis and tructure comparisons, overview
Crystal structure: purified recombinant His-tagged enzyme, hanging drop vapour diffusion method, mixing of 0.001 ml of 10 mg/ml protein in 50 mM sodium phosphate, 100 mM NaCl, pH 7.5, with 0.001 ml reservoir solution containing 30% PEG 400, 0.1 M Na-HEPES, pH 7.5, 0.2 M MgCl2, and 0.1 M (NH4)2SO4, 4°C, X-ray diffraction structure determination and analysis at 2.5 A resolution
Cloning: gene aph, sequence comparisons, recombinant expression of N-terminally His-tagged enzyme SpAAP in Escherichia coli
Purification: recombinant His-tagged enzyme from Escherichia coli by nickel affinity chromatography
Names used: acyl aminoacyl peptidase; APH; SpAAP

Fu, P.; Sun, W.; Zhang, Z. Molecular cloning, expression and characterization of acylpeptide hydrolase in the silkworm, Bombyx mori (2016), Gene, 580, 8-16 .
Organisms: Bombyx mori
Protein: APH (A0A0X9PFK4)
Substrates and products: N-acetyl-L-Ala-4-nitroanilide + H2O -> N-acetyl-L-Ala + 4-nitroaniline
Inhibitors (-): chlorpyrifos (significantly inhibits the activity of enzyme APH both in vitro and in vivo); malathion (significantly inhibits the activity of enzyme APH both in vitro and in vivo); phoxim (significantly inhibits the activity of enzyme APH both in vitro and in vivo)
IC50: the IC50 values of chlorpyrifos, phoxim, and malathion with recombinant enzyme are 1.60, 7.90, and 7.62 mg/l, respectively, pH 7.5, 25°C
KM: 0.82 mM for N-acetyl-L-Ala-4-nitroanilide (pH 7.5, 25°C, recombinant enzyme); 0.83 mM for N-acetyl-L-Ala-4-nitroanilide (pH 7.5, 45°C, recombinant enzyme)
Function: the catalytic triad is composed by catalytic residues Ser566, Asp654, and His686; physiological function (enzyme BmAPHmay be involved in enhancing silkworm tolerance to organophosphorus (OP) insecticides)
Localisation: basement membrane
Source tissue: midgut; enzyme BmAPH is expressed in all tested tissues and developmental stages of the silkworm, immunohistochemistry analysis. BmAPH protein is localized in the basement membranes
Subunits: x * 78500, about, sequence calculation, x * 80000, recombinant His-tagged enzyme, SDS-PAGE; enzyme peptide mapping, mass spectrometric analysis, overview
pH optimum: 8 (recombinant enzyme)
Temperature optimum: 50 °C (recombinant enzyme)
Cloning: gene APH, DNA and amino acid sequence determination and analysis, sequence comparisons, recombinant expression of N-terminally His-tagged enzyme in Escherichia coli strain BL21 Transetta (DE3)
Purification: recombinant His-tagged enzyme from Escherichia coli strain BL21 Transetta (DE3) by nickel affinity chromatography
Names used: acylpeptide hydrolase; APH; BmAPH

Yu, X.; Perez, B.; Zhang, Z.; Gao, R.; Guo, Z. Mining catalytic promiscuity from thermophilic archaea an acyl-peptide releasing enzyme from Sulfolobus tokodaii (ST0779) for nitroaldol reactions (2016), Green Chem., 18, 2753-2761 .
Organisms: Sulfurisphaera tokodaii, Sulfurisphaera tokodaii 7, Sulfurisphaera tokodaii DSM 16993, Sulfurisphaera tokodaii JCM 10545, Sulfurisphaera tokodaii NBRC 100140
Protein: ST0779 (Q973W9) (i.e. Sulfolobus tokodaii) [Sulfurisphaera tokodaii, Sulfurisphaera tokodaii 7, Sulfurisphaera tokodaii DSM 16993, Sulfurisphaera tokodaii JCM 10545, Sulfurisphaera tokodaii NBRC 100140]
Substrates and products: promiscuous activity of the ST0779 mutant in aldol addition, overview. ST0779 displays superior catalytic efficiency kcat/Km (6-8fold higher) and enantioselectivity with enantiomeric excess of 90-99% compared to porcine pancreatic lipase. The catalytic versatility of ST0779 is validated as the enzyme displays activity towards a broad scope of substituted benzaldehydes [Sulfurisphaera tokodaii, Sulfurisphaera tokodaii 7, Sulfurisphaera tokodaii DSM 16993, Sulfurisphaera tokodaii JCM 10545, Sulfurisphaera tokodaii NBRC 100140]
Names used: acyl-peptide releasing enzyme [Sulfurisphaera tokodaii]; acylpeptide hydrolase [Sulfurisphaera tokodaii]; APH [Sulfurisphaera tokodaii]; ST0779 [Sulfurisphaera tokodaii]

Jin, H.; Zhou, Z.; Wang, D.; Guan, S.; Han, W. Molecular dynamics simulations of acylpeptide hydrolase bound to chlorpyrifosmethyl oxon and dichlorvos (2015), Int. J. Mol. Sci., 16, 6217-6234 .
Organisms: Aeropyrum pernix
Protein: APE_1547.1 (Q9YBQ2)
Substrates and products: enzyme APH catalyzes the N-terminal hydrolysis of Nalpha-acylpeptides to release Nalpha-acylated amino acids
Inhibitors (-): chlorpyrifosmethyl oxon; dichlorvos; different organophosphorous compounds bind to the enzyme inducing conformational changes in two domains, namely, alpha/beta hydrolase and beta-propeller, computational study of APH bound to chlorpyrifosmethyl oxon and dichlorvos, and molecular dynamics simulations of enzyme bound to the inhibitors, the starting model of APH is derived from 2.7 A resolution crystal structure of acylpeptide hydrolase/esterase from Aeropyrum pernix K1 (PDB ID 1VE7), overview. The docking study reveals that Val471 and Gly368 are important residues for chlorpyrifosmethyl oxon and dichlorvos binding
KM: thermodynamics
Function: evolution (the enzyme belongs to the prolyl oligopeptidase family of serine proteases); physiological function (acylpeptide hydrolases (APHs) catalyze the removal of N-acylated amino acids from blocked peptides)
Application: drug development (enzyme APH is believed to be an important target for drug design)
Names used: acylpeptide hydrolase

Wang, D.; Jin, H.; Wang, J.; Guan, S.; Zhang, Z.; Han, W. Exploration of the chlorpyrifos escape pathway from acylpeptide hydrolases using steered molecular dynamics simulations (2016), J. Biomol. Struct. Dyn., 34, 749-761 .
Organisms: Aeropyrum pernix
Protein: APE_1547.1 (Q9YBQ2)
Inhibitors (-): chlorpyrifos (binding structure, docking study, and molecular dynamics simulations using structure PDB ID 1VE7 as search model, and umbrella sampling calculations, molecular mechanical/GBSA calculations, enzyme-inhibitor complex structure, overview)
Function: exploration of the chlorpyrifos escape pathway from acylpeptide hydrolases using steered molecular dynamics simulations, overview
Names used: acylpeptide hydrolase; APH

Zhu, J.; Wang, Y.; Li, X.; Han, W.; Zhao, L. Understanding the interactions of different substrates with wild-type and mutant acylaminoacyl peptidase using molecular dynamics simulations (2018), J. Biomol. Struct. Dyn., 36, 4285-4302 .
Organisms: Aeropyrum pernix, Aeropyrum pernix ATCC 700893, Aeropyrum pernix DSM 11879, Aeropyrum pernix JCM 9820, Aeropyrum pernix NBRC 100138, Homo sapiens
Protein: APE_1547.1 (Q9YBQ2) [Aeropyrum pernix, Aeropyrum pernix ATCC 700893, Aeropyrum pernix DSM 11879, Aeropyrum pernix JCM 9820, Aeropyrum pernix NBRC 100138]; APEH (P13798) [Homo sapiens]
Substrates and products: 4-nitrophenyl caprylate + H2O -> 4-nitrophenol + caprylate [Aeropyrum pernix, Homo sapiens, Aeropyrum pernix ATCC 700893, Aeropyrum pernix DSM 11879, Aeropyrum pernix JCM 9820, Aeropyrum pernix NBRC 100138]; N-acetyl-L-Leu-4-nitroanilide + H2O -> N-acetyl-L-Leu + 4-nitroaniline [Aeropyrum pernix, Homo sapiens, Aeropyrum pernix ATCC 700893, Aeropyrum pernix DSM 11879, Aeropyrum pernix JCM 9820, Aeropyrum pernix NBRC 100138]
Function: evolution (enzyme AAP belongs to alpha/beta-hydrolase enzyme superfamily) [Aeropyrum pernix, Homo sapiens]; substrate binding structures of wild-type and mutant enzymes, docking study and molecular dynamics simulations, overview. Molecular mechanics/Poisson-Boltzmann surface area (MM/PBSA) calculations [Aeropyrum pernix]; substrate binding structures of wild-type and mutant R526V enzymes, docking study and molecular dynamics simulations, overview. Molecular mechanics/Poisson-Boltzmann surface area (MM/PBSA) calculations [Homo sapiens]
Variants: R526V (Ac-Leu-4-nitroanilide bound to R526V AAP to form a more disordered loop (residues 552-562) in the alpha/beta-hydrolase fold like of AAP, which causes an open and inactive AAP domain form, secondly, binding 4-nitrophenylcaprylate and Ac-Leu-4-nitroanilide to AAP can decrease the flexibility of residues 225-250, 260-270 and 425-450, in which the ordered secondary structures may contain the suitable geometrical structure and so it is useful to serine attack) [Homo sapiens]
Names used: AAP [Aeropyrum pernix, Homo sapiens]; acylaminoacyl peptidase [Aeropyrum pernix, Homo sapiens]; ApAAP [Aeropyrum pernix]

Jin, H.; Zhu, J.; Dong, Y.; Han, W. Exploring the different ligand escape pathways in acylaminoacyl peptidase by random acceleration and steered molecular dynamics simulations (2016), RSC Adv., 6, 10987-10996 .
Organisms: Aeropyrum pernix
Protein: APE_1547.1 (Q9YBQ2)
Reaction and mechanism: cleavage of an N-acetyl or N-formyl amino acid from the N-terminus of a polypeptide (substrate binding and catalytic mechanisms, overview. Three main pathways are observed most frequently, namely P1, P2A, and P3, evaluation by comparing the average force profiles and potential of mean force calculations revealing that P3 is the unbinding pathway. P1 is located in a tunnel in the beta-propeller domain and contained the D158, R160, S157, S201, A200, S199, W250, D69, Q28, and R287 residues. P2A is located between blades 1 and 2 (G86, E88, K85, H90, D82, and N65), whereas P2D penetrates through blades 1 and 2 formed by loop A, which is close to P2A (S481, F485, D482, L115, I114, R113, H90, E88, R526, and S525). P3 is located between the beta-propeller domain and alpha/beta hydrolase containing the residues M561, A564, L568, F381, T380, I20, A21, F41, K24, G40, G44, and V46)
Substrates and products: Ac-Leu-4-nitroanilide + H2O -> Ac-Leu + 4-nitroaniline; the enzyme is also active with fatty acid esters, e.g. with 4-nitrophenyl caprylate. Substrate binding mechanism analysis, and random acceleration and steered molecular dynamics simulations of ligands unbinding pathways from APH. Three main pathways are observed most frequently, namely P1, P2A, and P3, evaluation by comparing the average force profiles and potential of mean force calculations revealing that P3 is the unbinding pathway. Overview
Function: evolution (the enzyme belongs to a class of serine-type protease belonging to the prolyl oligopeptidase (POP) family. The members of the POP family are involved in numerous metabolic processes); molecular docking and molecular dynamics simulations using the structure with PDB ID 1VE7, substrate binding structures, overview
Names used: acylpeptide hydrolase; APH